Reaction: GDP + coenzyme F420-1 + phosphate = GTP + F420-0(2-) + 2 H(+) + L-glutamate
Mass and charge balanced.
Compounds:
- GDP (MNXM1103285; chebi:58189), C10H12N5O11P2, charge -3, SMILES NC1=NC2=C(N=CN2[C@@H]2O[C@H](COP(=O)([O-])OP(=O)([O-])[O-])[C@@H](O)[C@H]2O)C(=O)N1
- coenzyme F420-1 (MNXM1364196; chebi:59536), C24H29N4O15P, charge 0, SMILES C[C@H](OP(=O)(O)OC[C@@H](O)[C@@H](O)[C@@H](O)CN1C2=CC(O)=CC=C2C=C2C(=O)NC(=O)N=C21)C(=O)N[C@@H](CCC(=O)O)C(=O)O
- phosphate (MNXM9; chebi:43474), HO4P, charge -2, SMILES [H]OP(=O)([O-])[O-]
- GTP (MNXM1103553; chebi:37565), C10H12N5O14P3, charge -4, SMILES NC1=NC2=C(N=CN2[C@@H]2O[C@H](COP(=O)([O-])OP(=O)([O-])OP(=O)([O-])[O-])[C@@H](O)[C@H]2O)C(=O)N1
- F420-0(2-) (MNXM1364202; chebi:59531), C19H20N3O12P, charge -2, SMILES C[C@H](OP(=O)([O-])OC[C@@H](O)[C@@H](O)[C@@H](O)CN1C2=CC(O)=CC=C2C=C2C(=O)NC(=O)N=C21)C(=O)[O-]
- H(+) (MNXM1; mnx:PROTON), H, charge 1, SMILES [H+]
- L-glutamate (MNXM741173; chebi:29985), C5H8NO4, charge -1, SMILES [NH3+][C@@H](CCC(=O)[O-])C(=O)[O-]

The same reaction in each source database:
- KEGG: Coenzyme F420-0 + GTP + L-Glutamate <=> Coenzyme F420-1 + GDP + Orthophosphate
- SABIO-RK: L-Glutamate + GTP + Coenzyme F420-0 = Phosphate + GDP + Coenzyme F420-1
- ModelSEED: L-Glutamate + GTP + Coenzyme F420-0 = Phosphate + GDP + H+ + Coenzyme F420-1
- ModelSEED: L-Glutamate + GTP + Coenzyme F420-0 = Phosphate + GDP + H+ + coenzyme gamma-F420-1

Names: L-glutamate:coenzyme F420-0 ligase (GDP-forming); R09399; coenzyme F420-0:L-glutamate ligase; CofE; CofE-AF; MJ0768; RXN-8080.c
EC numbers: 6.3.2.31 (coenzyme F420-0:L-glutamate ligase)
Source identifiers: KEGG R09399, SABIO-RK 13473, ModelSEED rxn16236, ModelSEED rxn24597
MetaNetX MNXR198800
